Curated chemical-gene interactions, Comparative Toxicogenomics Database
Organism: Apis mellifera

The compound results in decreased activity of protein:
- GSTD1 (PMID 29563044)

The compound results in increased expression of mRNA:
- GSTD1 (PMID 29563044)

Effects on cell and tissue processes:
- the compound results in decreased glutathione derivative biosynthetic process, in Intestines (PMID 29563044)
- [the compound results in decreased glutathione derivative biosynthetic process] which results in decreased glutathionylation of Dinitrochlorobenzene, in Intestines (PMID 29563044)
- [clothianidin co-treated with the compound] results in increased glutathione derivative biosynthetic process, in Intestines (PMID 29563044)
- [[clothianidin co-treated with the compound] results in increased glutathione derivative biosynthetic process] which results in increased glutathionylation of Dinitrochlorobenzene, in Intestines (PMID 29563044)
- [cyhalothrin co-treated with the compound] results in increased glutathione derivative biosynthetic process, in Intestines (PMID 29563044)
- [[cyhalothrin co-treated with the compound] results in increased glutathione derivative biosynthetic process] which results in increased glutathionylation of Dinitrochlorobenzene, in Intestines (PMID 29563044)
- [tetraconazole co-treated with the compound] results in increased glutathione derivative biosynthetic process, in Intestines (PMID 29563044)
- [[tetraconazole co-treated with the compound] results in increased glutathione derivative biosynthetic process] which results in increased glutathionylation of Dinitrochlorobenzene, in Intestines (PMID 29563044)
- the compound results in increased negative regulation of hydrolase activity, in Intestines (PMID 29563044)
- [the compound results in increased negative regulation of hydrolase activity] which results in decreased hydrolysis of alpha-naphthyl acetate, in Intestines (PMID 29563044)
- [Chlorpyrifos co-treated with the compound] results in increased negative regulation of hydrolase activity, in Intestines (PMID 29563044)
- [[Chlorpyrifos co-treated with the compound] results in increased negative regulation of hydrolase activity] which results in decreased hydrolysis of alpha-naphthyl acetate, in Intestines (PMID 29563044)
- [clothianidin co-treated with the compound] results in increased negative regulation of hydrolase activity, in Intestines (PMID 29563044)
- [[clothianidin co-treated with the compound] results in increased negative regulation of hydrolase activity] which results in decreased hydrolysis of alpha-naphthyl acetate, in Intestines (PMID 29563044)
- [cyhalothrin co-treated with the compound] results in increased negative regulation of hydrolase activity, in Intestines (PMID 29563044)
- [[cyhalothrin co-treated with the compound] results in increased negative regulation of hydrolase activity] which results in decreased hydrolysis of alpha-naphthyl acetate, in Intestines (PMID 29563044)
- [Glyphosate co-treated with the compound] results in increased negative regulation of hydrolase activity, in Intestines (PMID 29563044)
- [[Glyphosate co-treated with the compound] results in increased negative regulation of hydrolase activity] which results in decreased hydrolysis of alpha-naphthyl acetate, in Intestines (PMID 29563044)
- [oxamyl co-treated with the compound] results in increased negative regulation of hydrolase activity, in Intestines (PMID 29563044)
- [[oxamyl co-treated with the compound] results in increased negative regulation of hydrolase activity] which results in decreased hydrolysis of alpha-naphthyl acetate, in Intestines (PMID 29563044)
- [tetraconazole co-treated with the compound] results in increased negative regulation of hydrolase activity, in Intestines (PMID 29563044)
- [[tetraconazole co-treated with the compound] results in increased negative regulation of hydrolase activity] which results in decreased hydrolysis of alpha-naphthyl acetate, in Intestines (PMID 29563044)
- the compound results in increased positive regulation of monooxygenase activity, in Intestines (PMID 29563044)
- [the compound results in increased positive regulation of monooxygenase activity] which results in increased metabolism of 7-ethoxycoumarin, in Intestines (PMID 29563044)

Compound: acephate (MeSH C001969)
